Pathway figure: Pathways for homocysteine synthesis in E
Paper: AI-3 Synthesis Is Not Dependent on luxS in Escherichia coli . Matthew Walters, et al. J Bacteriol. 2006 Aug;188(16):5668-5681. PMC1540066, F2

Caption: Pathways for homocysteine synthesis in E. coli. Homocysteine is needed in the cell for de novo synthesis of methionine, and methionine is required for the production of the vital metabolic enzyme SAM. SAM is an important methyl donor in the cell, involved in the methylation of lipids, proteins, RNA, and DNA. The luxS mutant cannot produce homocysteine through SRH hydrolysis, leaving only one pathway involving the use of oxaloacetate to generate homocysteine. Oxaloacetate, l-glutamate, and the AspC and TyrB transaminases are used to produce aspartate, which can then proceed through a series of reactions resulting in the synthesis of homocysteine. Exclusive use of this pathway may lead to altered metabolism and amino acid content in the luxS mutant, resulting in reduced AI-3 synthesis.
